A biochemical reaction

[Equation]
2-Acetolactate + Thiamin diphosphate <=> 2-(alpha-Hydroxyethyl)thiamine diphosphate + Pyruvate

[Compounds]
  Pyruvate (C00022, C3H4O3)
  Thiamin diphosphate (C00068, C12H19N4O7P2S)
  2-Acetolactate (C00900, C5H8O4)
  2-(alpha-Hydroxyethyl)thiamine diphosphate (C05125, C14H23N4O8P2S)

[Substrate-product pairs]
  Thiamin diphosphate / 2-(alpha-Hydroxyethyl)thiamine diphosphate (RC00027)
  Pyruvate / 2-Acetolactate (RC00106)

The reaction described above: 2-acetolactate pyruvate-lyase (carboxylating)
KEGG reaction R03050

[Enzymes]
  4.1.3.19 Transferred to (EC 2.2.1.6)

[Orthologs]
  acetolactate synthase I/II/III large subunit (ilvB, ilvG, K01652): budding yeast ILV2; Arabidopsis CSR1; E. coli ilvI, ilvB
  acetolactate synthase I/III small subunit (ilvH, ilvN, K01653): budding yeast ILV6; Arabidopsis AT2G31810, VAT1; E. coli ilvH, ilvN

[Comment]
  TPP-dependent enzymatic reaction (see R00006), following after R00014
